Organism: Homo sapiens

## Subunits
Cullin-associated NEDD8-dissociated protein 1 (CAND1, UniProt Q86VP6). Key assembly factor of SCF (SKP1-CUL1-F-box protein) E3 ubiquitin ligase complexes that promotes the exchange of the substrate-recognition F-box subunit in SCF complexes, thereby playing a key role in the cellular repertoire of SCF complexes. Acts as a F-box protein exchange factor. The exchange activity of CAND1 is coupled with cycles of neddylation conjugation: in the deneddylated state, cullin-binding CAND1 binds CUL1-RBX1, increasing dissociation of the SCF complex and promoting exchange of the F-box protein. Probably plays a similar role in other cullin-RING E3 ubiquitin ligase complexes.
Cullin-3 (CUL3, UniProt Q13618). Core component of multiple cullin-RING-based BCR (BTB-CUL3-RBX1) E3 ubiquitin-protein ligase complexes which mediate the ubiquitination and subsequent proteasomal degradation of target proteins. As a scaffold protein may contribute to catalysis through positioning of the substrate and the ubiquitin-conjugating enzyme. The E3 ubiquitin-protein ligase activity of the complex is dependent on the neddylation of the cullin subunit and is inhibited by the association of the deneddylated cullin subunit with TIP120A/CAND1 (By similarity). The functional specificity of the BCR complex depends on the BTB domain-containing protein as the substrate recognition component. BCR(KLHL42) is involved in ubiquitination of KATNA1. BCR(SPOP) is involved in ubiquitination of BMI1/PCGF4, BRMS1, H2AFY and DAXX, GLI2 and GLI3. Can also form a cullin-RING-based BCR (BTB-CUL3-RBX1) E3 ubiquitin-protein ligase complex containing homodimeric SPOPL or the heterodimer formed by SPOP and SPOPL; these complexes have lower ubiquitin ligase activity. BCR(KLHL9-KLHL13) controls the dynamic behavior of AURKB on mitotic chromosomes and thereby coordinates faithful mitotic progression and completion of cytokinesis. BCR(KLHL12) is involved in ER-Golgi transport by regulating the size of COPII coats, thereby playing a key role in collagen export, which is required for embryonic stem (ES) cells division: BCR(KLHL12) acts by mediating monoubiquitination of SEC31 (SEC31A or SEC31B). BCR(KLHL3) acts as a regulator of ion transport in the distal nephron; by mediating ubiquitination of WNK4. The BCR(KLHL20) E3 ubiquitin ligase complex is involved in interferon response and anterograde Golgi to endosome transport: it mediates both ubiquitination leading to degradation and 'Lys-33'-linked ubiquitination (PubMed:20389280, PubMed:21840486, PubMed:21670212, PubMed:24768539). The BCR(KLHL21) E3 ubiquitin ligase complex regulates localization of the chromosomal passenger complex (CPC) from chromosomes to the spindle midzone in anaphase and mediates the ubiquitination of AURKB. The BCR(KLHL22) ubiquitin ligase complex mediates monoubiquitination of PLK1, leading to PLK1 dissociation from phosphoreceptor proteins and subsequent removal from kinetochores, allowing silencing of the spindle assembly checkpoint (SAC) and chromosome segregation. The BCR(KLHL25) ubiquitin ligase complex is involved in translational homeostasis by mediating ubiquitination and subsequent degradation of hypophosphorylated EIF4EBP1 (4E-BP1). Involved in ubiquitination of cyclin E and of cyclin D1 (in vitro) thus involved in regulation of G1/S transition. Involved in the ubiquitination of KEAP1, ENC1 and KLHL41. In concert with ATF2 and RBX1, promotes degradation of KAT5 thereby attenuating its ability to acetylate and activate ATM.
E3 ubiquitin-protein ligase RBX1 (RBX1, UniProt P62877), EC 6.3.2.-. E3 ubiquitin ligase component of multiple cullin-RING-based E3 ubiquitin-protein ligase complexes which mediate the ubiquitination and subsequent proteasomal degradation of target proteins, including proteins involved in cell cycle progression, signal transduction, transcription and transcription-coupled nucleotide excision repair. The functional specificity of the E3 ubiquitin-protein ligase complexes depends on the variable substrate recognition components. As a component of the CSA complex promotes the ubiquitination of ERCC6 resulting in proteasomal degradation. Through the RING-type zinc finger, seems to recruit the E2 ubiquitination enzyme, like CDC34, to the complex and brings it into close proximity to the substrate. Probably also stimulates CDC34 autoubiquitination. May be required for histone H3 and histone H4 ubiquitination in response to ultraviolet and for subsequent DNA repair. Promotes the neddylation of CUL1, CUL2, CUL4 and CUL4 via its interaction with UBE2M. Involved in the ubiquitination of KEAP1, ENC1 and KLHL41. In concert with ATF2 and CUL3, promotes degradation of KAT5 thereby attenuating its ability to acetylate and activate ATM.

Enzyme or complex: CAND1-CUL3-RBX1 complex